ML 7
Oryctolagus cuniculus, Comparative Toxicogenomics Database, MeSH C070571

ML 7 affects the activity of protein:
- TBXA2R (PMID 8867106)

Interactions in context:
- ML 7 inhibits the reaction [Cholesterol results in increased activity of MYLK protein] (PMID 21052790)
- ML 7 inhibits the reaction [Carbachol results in increased secretion of SYNC protein modified form] (PMID 16219687)
- ML 7 promotes the reaction [TBXA2R protein affects the transport of Calcium] (PMID 8867106)
- ML 7 promotes the reaction [TBXA2R protein results in increased hydrolysis of Phosphatidylinositols] (PMID 8867106)
